OR52A1 (olfactory receptor, family 52, subfamily A, member 1)
Signalling relations curated in SPIKE. Organism: Homo sapiens.

Member of: Olfactory receptors-F52 (family)